Protein: Spry4 (sprouty RTK signaling antagonist 4)
Species: Rattus norvegicus
Database: PhosphoSitePlus regulatory sites
Protein type: Adaptor/scaffold; Inhibitor
UniProt: D3ZJA3

Modified sites with a known effect (1):
- Y53 phosphorylation: TSHVENDyIDNPSLA | function: phosphorylation | process: cell growth, inhibited; signaling pathway regulation | note: inhibits ERK phosphorylation, regulates Trk to Erk1/2 signaling pathway | PMID 36818650
